ZDB-PUB-191212-11 eye, sox2, rbm24a
Organism: Danio rerio
Type: Gene Ontology causal activity model
Gene products: rbm24a, sox2

Activities in causal order:
1. mRNA binding, enabled by rbm24a
   occurs in: eyeball of camera-type eye
   directly regulates step 2 (sox2 activity) [PMID 31814023]

2. activity of sox2
   part of: embryonic camera-type eye morphogenesis [PMID 31814023]